Ortholog: methylitaconate Delta-isomerase
KEGG ortholog K20451
Symbol: mii
EC: 5.3.3.6

## Reactions catalysed
- Methylitaconate <=> 2,3-Dimethylmaleate (R03070)

## Pathways
- Nicotinate and nicotinamide metabolism (map00760)
- Microbial metabolism in diverse environments (map01120)

## Functional classification
- Enzymes > 5. Isomerases > 5.3  Intramolecular oxidoreductases > 5.3.3  Transposing C=C bonds > 5.3.3.6  methylitaconate Delta-isomerase

## Cross-references
- GO: 0050100

## References
- Alhapel A et al. Molecular and functional analysis of nicotinate catabolism in Eubacterium barkeri. Proc Natl Acad Sci U S A 103:12341-6 (2006) doi:10.1073/pnas.0601635103
